TRANK1
Organism: Homo sapiens
Identifier: O15050
Protein name: TPR and ankyrin repeat-containing protein 1

Regulation collected from pathway and interaction resources:
1. FOXP3 (Forkhead box protein P3) regulates transcription of TRANK1 [HTRIdb; PMID 20554955]

Intercellular roles and location: intracellular